Target family: Isomerases
Class: enzyme

Members:
1. hydroxy-delta-5-steroid dehydrogenase, 3 beta- and steroid delta-isomerase 2: HSD3B2 (hydroxy-delta-5-steroid dehydrogenase, 3 beta- and steroid delta-isomerase 2)
2. protein disulfide isomerase family A member 3: PDIA3 (protein disulfide isomerase family A member 3)